A drug

[Properties]
* Formula: C18H23N3O2. HCl
* Exact mass: 349.1557
* Mol weight: 349.85

[Efficacy]
* Nootropic, H3 receptor inverse agonist/antagonist

[Targets]
* HRH3

This drug is Irdabisant hydrochloride (USAN).
KEGG drug D10129

[Classification]
* Target-based classification of drugs > G Protein-coupled receptors > Rhodopsin family > Histamine > HRH3

[Comment]
* Treatment of cognitive and sleep wake disorders
* Chemical structure group: DG01330

[Cross-references]
* CAS: 1005398-61-7
* PubChem: 135626847
* LigandBox: D10129
